Relations of Homo sapiens EFNA4 in Comparative Toxicogenomics Database, through Pathway Commons

EFNA4 is affected by (-)-epigallocatechin 3-gallate [PMID 22079256]; 17beta-estradiol [PMID 22574217]; 4-hydroxynon-2-enal [PMID 12419474]; Butylparaben [PMID 17121429]; CH-223191 [PMID 29704546]; Copper [PMID 30911355]; N(alpha)-methyl-L-tryptophan [PMID 31054353]; Silver [PMID 26014281, 26551752]; Vincristine [PMID 23649840]; Zinc deficiency [PMID 16979875]; acrylamide [PMID 32763439]; all-trans-retinoic acid [PMID 23724009]; atrazine [PMID 22378314]; benzo[a]pyrene [PMID 27901495]; benzo[a]pyrene diol epoxide I [PMID 20382639]; chelator [PMID 30911355]; cisplatin [PMID 27392435]; copper(II) sulfate [PMID 19549813]; cyclosporin A [PMID 25562108]; doxorubicin [PMID 29803840]; formaldehyde [PMID 20655997]; hydrogen chloride [PMID 15046208]; hydrogen peroxide [PMID 20044591]; lead(0) [PMID 22313790]; leflunomide [PMID 28988120].
EFNA4 is affected by methylparaben [PMID 17121429]; perfluorohexanesulfonic acid [PMID 25812627]; perfluorononanoic acid [PMID 25812627]; perfluorooctane-1-sulfonic acid [PMID 25812627]; perfluorooctanoic acid [PMID 25812627]; phorbol 13-acetate 12-myristate [PMID 16979875]; potassium chromate [PMID 22079256]; quercetin [PMID 21632981]; sarin [PMID 19522546]; sodium arsenite [PMID 12760830]; sunitinib [PMID 31533062]; tert-butyl hydroperoxide [PMID 12419474]; valproic acid [PMID 25979313, 29154799].